Pathway figure: Cdc42 regulates HF differentiation and cell–cell contacts in keratinocytes by modulating the turnover of Beta-catenin and plakoglobin
Paper: Cdc42 controls progenitor cell differentiation and β-catenin turnover in skin. Xunwei Wu, et al. Genes Dev. 2006 Mar 1;20(5):571-585. PMC1410804, F7
Possible Homo sapiens genes, matched automatically to the figure's text: CTNNB1, CDC42, CDH1, APC

Caption: Cdc42 regulates HF differentiation and cell–cell contacts in keratinocytes by modulating the turnover of β-catenin and plakoglobin. Phosphorylation of free cytosolic β-catenin and plakoglobin by GSK3β targets these molecules for proteasomal degradation. GSK3β is part of a multiprotein complex that contains, among other molecules, APC and axin. Wnt signaling via the frizzled (Frz)-LPR receptor inhibits via disheveled (dsh) GSK3β activity, increasing the concentration of cytosolic β-catenin. (A) Activated Cdc42 can bind to a cytosolic complex of Par6–Par3–PKCζ, leading to inhibition of GSK3β activity by PKCζ-dependent phosphorylation of GSK3β. This leads to reduced phosphorylation of axin and decreased phosphorylation and degradation of β-catenin. Free cytosolic β-catenin can then go to the nucleus and, together with a transcription factor of the LEF/TCF family (LEF-1), induce the expression of HF-specific genes. (B) Loss of Cdc42 results in a reduced phosphorylation and an increased activity of GSK3β. This leads to an increased phosphorylation of axin, an increased degradation of free β-catenin and, consequently, decreased levels of nuclear β-catenin so that HF-specific genes cannot be induced. Instead, the default pathway of epidermal differentiation is used. Since plakoglobin is degraded by the same pathway as β-catenin, plakoglobin is also decreased in the absence of Cdc42, resulting in a reduction of junctional β-catenin and plakoglobin and, secondarily, a reduced transport of E-cadherin to the cell membrane. In suprabasal keratinocytes and in vitro, Akt activation compensates for the loss of Cdc42, leading to normal phosphorylation of GSK3β and normal levels of cytosolic β-catenin.
